Candidate Homo sapiens genes, from OCR of the figure and alias matching: CRNDE, TUG1, MCM5, ZEB2-AS1, PLK1, EZH2, RAB10

Caption: A Brief Introduction to the Functions of lncRNAs (Wilusz et al., 2009) AND The Roles of Three lncRNAs in Acute Myeloid Leukemia. A The lncRNA CRNDE enhances the drug resistance of acute myeloid leukemia (AML) to adriamycin (ADR) by activating the Wnt/β-catenin signaling pathway. CRNDE participates in the CRNDE/miR-136-5p/MCM5 axis to regulate cellular processes and thereby influences the disease progression of AML. B lncRNA ZEB2-AS1 regulates cell proliferation and apoptosis in acute myeloid leukemia via the miR-122-5p/PLK1 axis. C lncRNA TUG1 confers Adriamycin resistance in acute myeloid leukemia by epigenetically suppressing miR-34a expression via EZH2. And it regulates cell viability and apoptosis by modulating the miR-193a-5p/Rab10 axis in acute myeloid leukemia (AML). Note: Extensive research has explored the influence of the aforementioned three specific lncRNAs on AML disease progression via the microRNA/protein axis. However, no definitive consensus has been established to date. The current review may be subject to bias due to potentially incomplete literature inclusion. Future studies should aim to elucidate the mechanisms by which various lncRNAs influence AML progression through more rigorous and compelling experimental designs
Paper: Systematic review and meta-analysis of the impact of abnormal expression of long non coding RNA on the prognosis of acute myeloid leukemia. Guihong Liu, et al. Front Genet. 2025;16(NA). PMC11832533, F9
Pathway figure: Brief Introduction to the Functions of lncRNAs (Wilusz et al
